Regulated entity: ANKRD28
Type: protein
Organism: Homo sapiens
Identifier: O15084
Protein name: Serine/threonine-protein phosphatase 6 regulatory ankyrin repeat subunit A

Curated causal relations that act on it:
CAMK2D (Calcium/calmodulin-dependent protein kinase type II subunit delta) down-regulates the activity of ANKRD28 by phosphorylation at Ser1011 (TNTSKTVsFEALPIM).
  Evidence (PMID 17023142; in vitro): We provide evidence for a dual kinase-mediated regulation of the PITK holoenzyme whereby PITK phosphorylation at S1017 is catalyzed by calcium/calmodulin-dependent kinase II-delta (CaMKIIdelta), promoting the subsequent phosphorylation of S1013 by glycogen synthase kinase-3 (GSK3) in vitro. the phosphorylation of PITK at these specific residues altered PP1 binding and subsequent PITK-directed dephosphorylation of hnRNP K

GSK3A (Glycogen synthase kinase-3 alpha) down-regulates the activity of ANKRD28 by phosphorylation at Ser1007 (INRYTNTsKTVSFEA); target modified by phosphorylation:Ser1011.
  Evidence (PMID 17023142; in vitro): We provide evidence for a dual kinase-mediated regulation of the PITK holoenzyme whereby PITK phosphorylation at S1017 is catalyzed by calcium/calmodulin-dependent kinase II-delta (CaMKIIdelta), promoting the subsequent phosphorylation of S1013 by glycogen synthase kinase-3 (GSK3) in vitro. the phosphorylation of PITK at these specific residues altered PP1 binding and subsequent PITK-directed dephosphorylation of hnRNP K